# PRKAA1
Organism: Homo sapiens
Identifier: Q13131
Protein name: 5'-AMP-activated protein kinase catalytic subunit alpha-1

Regulation collected from pathway and interaction resources:
STK11 (Serine/threonine-protein kinase STK11) activates PRKAA1 [ACSN, HINT, HPRD, KEGG, Kinexus, Lit-BM-17, PhosphoNetworks, PhosphoSite, SIGNOR, Wang, iPTMnet, phosphoELM; PMID 15509864, 19197243, 20160076, 8910387, 16912160, 22318606, 22575644, 31217475, 12764152, 14511394, 14614828, 14985505, 15980064, 12391032, 14532170, 15327994, 15383373, 16041368, 16434556, 16600998, 17054914, 17244528, 17255104, 17276402, 17287464, 18195011, 18303014, 18693249, 19414597, 19884317, 20489196, 20616029, 20656472, 20801214, 21062936, 21399626, 21680840, 21918180, 22039048, 22517326, 23418352, 24289924, 25679763, 25683918, 25696921, 25792737, 25874865, 26068970, 26247630, 26506235, 26771234, 27181208, 27864418, 28625738, 28694351, 28723898, 30022161, 34807950, 14976552, 16054095]
CAMKK2 (Calcium/calmodulin-dependent protein kinase kinase 2) activates PRKAA1 [ACSN, HPRD, KEGG, PhosphoSite, SIGNOR, Wang, iPTMnet, phosphoELM; PMID 15509864, 15980064, 16054095, 16054096, 17244528, 18692468, 19197243, 14511394, 14614828, 14985505, 8910387, 21918180]
PRKAA1 (5'-AMP-activated protein kinase catalytic subunit alpha-1) inhibits PRKAA1 [HINT, PhosphoSite, SIGNOR, iPTMnet; PMID 20562859, 25412657, 14511394, 14614828, 14985505, 15980064, 8910387, 23623684, 17023420]
MAP3K7 (Mitogen-activated protein kinase kinase kinase 7) activates PRKAA1 [ACSN, BioGRID, KEGG, Wang; PMID 15509864, 15980064, 16054095, 16054096, 17244528, 18692468, 19197243, 20615388]
PRKAA2 (5'-AMP-activated protein kinase catalytic subunit alpha-2) acts on PRKAA1 [HINT, PhosphoSite, Wang; PMID 20562859, 20801214, 14511394, 14614828, 14985505, 15980064, 8910387]
CAMKK1 (Calcium/calmodulin-dependent protein kinase kinase 1) activates PRKAA1 [HPRD, Kinexus, PhosphoSite, SIGNOR, Wang, iPTMnet, phosphoELM; PMID 14511394, 14614828, 14985505, 15980064, 8910387, 21918180]
AKT1 (RAC-alpha serine/threonine-protein kinase) inhibits PRKAA1 [PhosphoSite, RLIMS-P, SIGNOR, iPTMnet; PMID 16083285, 19376078, 27784766, 24467442, 16340011]
CAB39 (Calcium-binding protein 39) acts on PRKAA1 [ACSN, HPRD, RLIMS-P; PMID 15509864, 19197243, 20160076, 8910387, 15644453]
PRKAG2 (5'-AMP-activated protein kinase subunit gamma-2) acts on PRKAA1 [HINT, SIGNOR, Wang; PMID 20562859, 32707033, 33961781, 35271311, 17023420]
EEF2K (Eukaryotic elongation factor 2 kinase) activates PRKAA1 [HPRD, PhosphoNetworks, PhosphoPoint, Wang; PMID 11171059, 11500364, 14709557, 15024086]
ULK1 (Serine/threonine-protein kinase ULK1) inhibits PRKAA1 [HINT, SIGNOR, iPTMnet; PMID 20562859, 21072212, 21460634, 25686248]
PPP2CA (Serine/threonine-protein phosphatase 2A catalytic subunit alpha isoform) acts on PRKAA1 [BioGRID, DEPOD, Kinexus; PMID 22065577, 8652652, 14985505]
PRKACA (cAMP-dependent protein kinase catalytic subunit alpha) inhibits PRKAA1 [KEGG, Kinexus, SIGNOR, iPTMnet; PMID 12764152, 17023420, 27784766]
PRKAA1+PRKAA2+PRKAB1+PRKAB2+PRKAG1+PRKAG2+PRKAG3 complex inhibits PRKAA1 [SIGNOR; PMID 16054041, 17023420]
BRSK2 (Serine/threonine-protein kinase BRSK2) activates PRKAA1 [HPRD, PhosphoSite, SIGNOR, iPTMnet, phosphoELM; PMID 21918180]
CAMK2B (Calcium/calmodulin-dependent protein kinase type II subunit beta) activates PRKAA1 [HPRD, PhosphoSite, SIGNOR, iPTMnet, phosphoELM; PMID 15980064]
MAPK12 (Mitogen-activated protein kinase 12) inhibits PRKAA1 [ACSN; PMID 15649893]
PIM2 (Serine/threonine-protein kinase pim-2) inhibits PRKAA1 [PhosphoSite, SIGNOR; PMID 31358902]
PPP2CB (Serine/threonine-protein phosphatase 2A catalytic subunit beta isoform) acts on PRKAA1 [DEPOD; PMID 8652652]
PRKCA (Protein kinase C alpha type) inhibits PRKAA1 [PhosphoSite, SIGNOR; PMID 27784766]
PRKCB (Protein kinase C beta type) inhibits PRKAA1 [PhosphoSite, SIGNOR; PMID 27784766]
Signalling regulators without a cited paper, each activates PRKAA1: APRT, LEPR [Cui2007, Wang]; LEP [Wang]; NR2C2 [KEGG]
Signalling regulators without a cited paper, each acts on PRKAA1: BRSK1 [HPRD, PhosphoSite, iPTMnet, phosphoELM]; GSK3A [PhosphoSite]; GSK3B, MAP3K11 [PhosphoSite, iPTMnet]
hsa-miR-301;hsa-miR-301a targets the mRNA of PRKAA1 [miRTarBase, ncRDeathDB; PMID 32463461, 25727016]
hsa-miR-148b targets the mRNA of PRKAA1 [ncRDeathDB; PMID 23171948]
hsa-miR-148b-5p targets the mRNA of PRKAA1 [ncRDeathDB; PMID 23171948]
hsa-miR-19b-3p targets the mRNA of PRKAA1 [miRTarBase; PMID 20190740]
hsa-miR-301a-5p targets the mRNA of PRKAA1 [ncRDeathDB; PMID 25727016]
hsa-miR-451a targets the mRNA of PRKAA1 [ncRDeathDB; PMID 23886157]
hsa-miR-451b targets the mRNA of PRKAA1 [ncRDeathDB; PMID 23886157]
Small molecules without a cited paper, each acts on PRKAA1: 25141092, 2733335, 439693, 5284616, 5330286 [CancerDrugsDB]
Phosphorylation at Thr183 by STK11 [KEA, PhosphoSite, SIGNOR; PMID 14511394, 14614828, 14985505, 15980064, 8910387, 14976552, 16054095]; CAMKK2 [KEA, PhosphoSite, SIGNOR; PMID 14511394, 14614828, 14985505, 15980064, 8910387, 21918180]; CAMKK1 [KEA, PhosphoSite, SIGNOR; PMID 14511394, 14614828, 14985505, 15980064, 8910387, 21918180]; PRKAA1 [KEA, PhosphoSite; PMID 14511394, 14614828, 14985505, 15980064, 8910387]; PRKAA2 [KEA; PMID 14511394, 14614828, 14985505, 15980064, 8910387]; CAMK2B [PhosphoSite, SIGNOR; PMID 15980064]; BRSK2 [PhosphoSite, SIGNOR; PMID 21918180]; MAP3K11 [PhosphoSite]; BRSK1 [PhosphoSite]
Phosphorylation at Thr198 by CAMKK2 [HPRD, KEA, PhosphoSite, phosphoELM; PMID 14511394, 14614828, 14985505, 15980064, 8910387]; STK11 [HPRD, KEA, PhosphoSite, phosphoELM; PMID 14511394, 14614828, 14985505, 15980064, 8910387]; CAMKK1 [HPRD, KEA, PhosphoSite, phosphoELM; PMID 14511394, 14614828, 14985505, 15980064, 8910387]; PRKAA1 [HPRD, KEA, PhosphoSite, phosphoELM; PMID 14511394, 14614828, 14985505, 15980064, 8910387]; PRKAA2 [KEA; PMID 14511394, 14614828, 14985505, 15980064, 8910387]; CAMK2B [HPRD, PhosphoSite, phosphoELM]; BRSK2 [HPRD, PhosphoSite, phosphoELM]; BRSK1 [HPRD, PhosphoSite, phosphoELM]
Phosphorylation at Ser360 by PRKAA1 [PhosphoSite]
Phosphorylation at Ser375 by PRKAA1 [PhosphoSite]
Phosphorylation at Thr388 by PRKAA1 [PhosphoSite]
Phosphorylation at Thr403 by PRKAA1 [PhosphoSite]
Phosphorylation at Ser467 by PIM2 [PhosphoSite, SIGNOR; PMID 31358902]
Phosphorylation at Thr482 by GSK3B [PhosphoSite]
Phosphorylation at Ser486 by PRKACA [SIGNOR; PMID 17023420]; PRKAA1 [PhosphoSite, SIGNOR; PMID 17023420]; PRKAG2 [SIGNOR; PMID 17023420]; GSK3B [PhosphoSite]
Phosphorylation at Thr490 by GSK3B [PhosphoSite]; GSK3A [PhosphoSite]
Phosphorylation at Ser494 by AKT1 [PhosphoSite]; PRKAA1 [PhosphoSite]
Phosphorylation at Ser496 by AKT1 [PhosphoSite, RLIMS-P, SIGNOR; PMID 24467442, 27784766]; PRKACA [SIGNOR; PMID 27784766]; PRKCA [PhosphoSite, SIGNOR; PMID 27784766]; PRKCB [PhosphoSite, SIGNOR; PMID 27784766]; PRKAA1 [PhosphoSite, RLIMS-P; PMID 27784766]
Phosphorylation at Ser501 by PRKAA1 [HPRD, PhosphoSite, phosphoELM]
Phosphorylation at Ser509 by PRKAA1 [PhosphoSite]
Phosphorylation at Ser511 by PRKAA1 [HPRD, PhosphoSite, phosphoELM]
Binding partners, no direction known: CDC37 [Lit-BM-17, SPIKE; PMID 16306228, 25036637, 17145710]

Intercellular roles and location: intracellular, receptor
NetPath pathways: Brain-derived neurotrophic factor (BDNF); Epidermal growth factor receptor (EGFR); Ghrelin; Leptin; Receptor activator of nuclear factor kappa-B ligand (RANKL)